Lipid IV(A) biosynthesis in Acinetobacter baumannii (strain AYE)

Class: Glycolipid biosynthesis

Sub-pathway: lipid IV(A) from (3R)-3-hydroxytetradecanoyl-[acyl-carrier-protein] and UDP-N-acetyl-alpha-D-glucosamine
Step 2 of 6: UDP-3-O-acyl-N-acetylglucosamine deacetylase, gene lpxC (ABAYE0154), UniProt B0V9D9, EC 3.5.1.108
  a UDP-3-O-[(3R)-3-hydroxyacyl]-N-acetyl-alpha-D-glucosamine + H2O = a UDP-3-O-[(3R)-3-hydroxyacyl]-alpha-D-glucosamine + acetate [RHEA:67816]
  Cofactors: Zn(2+)
  Function: Catalyzes the hydrolysis of UDP-3-O-myristoyl-N-acetylglucosamine to form UDP-3-O-myristoylglucosamine and acetate, the committed step in lipid A biosynthesis.
  Evidence for the pathway: by sequence model
